Mechanisms of actions of lncRNAs in regulating innate antiviral response
Roles of long non-coding RNAs and emerging RNA-binding proteins in innate antiviral responses. Yiliang Wang, et al. Theranostics. 2020;10(20):9407-9424. PMC7415804, F2

The mechanisms of actions of lncRNAs in regulating innate antiviral response. Mouse-derived lncRNA Lnc-Lsm3b inhibits the production of type I IFNs through binding RIG-I to restrict RIG-I conformational shift. lncATV inhibits the expression of type I IFNs through binding RIG-I to restrict RIG-I-mediated innate immunity. Lnczc3h7a promotes a TRIM25-mediated RIG-I antiviral innate immune response. NEAT1 promotes RIG-I and DDX60 expression and facilitates the DNA-dependent activation of the cGAS-STING-IRF3 pathway to upregulate the expression of IFN-β. ITPRIP-1 positively regulates IFN signaling pathway through targeting MDA5. Lnc-ALVE1-AS1 induces an antiviral response by activating the TLR3 signaling. lncLrrc55-AS Promotes I-IFNs signaling by strengthening IRF3 phosphorylation. NRAV negatively regulates the expression of IFITM3 and MxA by affecting histone modification of these genes. IVRPIE promotes the expression of IFN-β and ISGs by modifying their promoter activity through an interaction with hnRNPU. Lnc-ITM2C-1 negatively regulates the expression of ISGs by stimulating expression of GPR55. LncRNA-155 Inhibits the expression of PTP1B and thereby activates TYK2-JAK2 signaling to facilitate the expression of ISGs. The functional lncRNAs with unknown or uncertain mechanisms in innate antiviral responses, including lncRNA-CMPK2, EGOT, and #32, were not depicted.

Possible Homo sapiens genes, matched automatically to the figure's text: IFNAR2, IFNAR1, RNF135, TYK2, TRIM25, CGAS, LNCATV, MAVS, STAT1, STAT2, TBK1, TLR3, IRF3, NEAT1, SFPQ, HNRNPU, DDX60, NRAV, GPR55
